MNXR203023: reaction in the MetaNetX namespace

Reaction: L-lysyl-L-lysine [side 1] = L-lysyl-L-lysine [side 2]
Mass and charge balanced. Transport between compartments.
Compounds:
- L-lysyl-L-lysine (MNXM127561; chebi:229956), C12H28N4O3, charge 2, SMILES [NH3+]CCCC[C@H](NC(=O)[C@@H]([NH3+])CCCC[NH3+])C(=O)[O-]

The same reaction in each source database:
- Rhea 79403: L-lysyl-L-lysine(out) = L-lysyl-L-lysine(in)
